Automatic matches of the figure's words to Homo sapiens gene names (unchecked): TNF, CD63, CD81, CLDN1, EGFR, OCLN, LDLR, HRAS, NPC1L1

Caption: Involvement of CD81 in Hepatitis C Virus (HCV) lifecycle. HCV initiates its infection into hepatocytes by an attachment step at the cell surface in which virions interact with non-specific factors such as glycosaminoglycans (GAG). Due to the association of viral particles with lipoproteins, the Low Density Lipoprotein-Receptor (LDL-R) likely plays a role in this initial step of entry. Then, viral particles bind to specific entry factors including CD81, which occupies a central position in the entry factor complex and which interplays with its partners. HCV first interacts with the scavenger receptor class B type I (SR-BI), which in turn probably facilitates the association of viral envelope proteins with CD81. CD81 and the tight junction protein claudin-1 (CLDN1) naturally form a complex that is essential to HCV entry and which is likely regulated by the Epidermal Growth Factor-Receptor (EGFR) and the GTPase HRas. After interaction with the CD81/CLDN1 complex, HCV interacts with occludin (OCLN), another tight junction protein. Other molecules, such as the transferrin receptor (TfR), the tetraspanin CD63, and the Niemann-Pick C1-like1 (NPC1L1) cholesterol transporter, which is mainly localized in bile canaliculi (BC), have been shown to also be involved in HCV entry but for which mechanisms need to be elucidated. The membrane diffusion of CD81 (depicted by the red ↯) is another important element regulating HCV entry. The virus is next internalized by clathrin-mediated endocytosis, possibly in association with CD81/CLDN1 complex and EGFR. Internalization is likely favored by the lipidic transfer properties of SR-BI. After fusion at low pH with the membrane of an early endosome, the viral genome is released into the cytosol. Next, translation and polyprotein processing take place and the viral RNA is replicated. It has been shown that CD81 could be involved in the process of replication and conversely RNA replication could regulate CD81 expression levels. In the late stages of the cycle, new virions are assembled in an ER-related compartment in close connection with the Very Low Density Lipoproteins (VLDL) biogenesis pathway. This process seems to occur in the proximity of lipid droplets (LD). Virions that are released can infect new cells by cell-free transmission. Particles can also be transferred directly to the neighboring cells by cell-to-cell transmission for which CD81-independent and CD81-dependent routes have been described but are still controversial. Very recently, it has been shown that activated macrophages produce TNFα that increases the diffusion coefficient of CD81 and relocalizes OCLN at the basolateral membrane, thereby facilitating HCV entry.
Paper: CD81 and Hepatitis C Virus (HCV) Infection. Lucie Fénéant, et al. Viruses. 2014 Feb;6(2):535-572. PMC3939471, Figure 1
Pathway figure: Involvement of CD81 in Hepatitis C Virus (HCV) lifecycle
